Text mining of the figure suggests these Homo sapiens genes: CDH17, LGR5, CDH1, ABCG2, SLC38A5, EPHB2, CDX2, MYC

Caption: The interaction of CDH17 with α2β1 integrin regulates the expression of LGR5, which in turn enhances the Wnt/β-catenin signaling. This pathway drives cell proliferation and upregulates stem cell markers, as well as proteins involved in drug resistance, such as SLC38A5, through MYC activation. Any disruption of CDH17 expression or its interaction with integrins would destabilize this regulatory cascade. Moreover, amiloride, an inhibitor of SLC38A5, increases tumor cell susceptibility to chemotherapy agents and, likely, intracellular Ca2+ alterations that impact metastatic progression
Paper: Loss of cadherin 17 downregulates LGR5 expression, stem cell properties and drug resistance in metastatic colorectal cancer cells. Ruben A. Bartolomé, et al. Cell Death Dis. 2025 Dec;16(1). PMC12217925, F8
Pathway figure: CDH17-mediated regulation of LGR5 expression, Wnt signaling and drug resistance
